Reaction: L-rhamnitol [side 1] = L-rhamnitol [side 2]
Mass and charge balanced. Transport between compartments.

The same reaction in each source database:
- ModelSEED: L-rhamnitol [outside] = L-rhamnitol [inside]

Names: TRANS-RXNAVI-26433.ce.brachyexp.CPD0-1114_CPD0-1114

Source identifiers: ModelSEED rxn29455
MetaNetX MNXR178787
